pigp (ZFIN:ZDB-GENE-030131-4041)
GO-CAM causal activity model. Organism: Danio rerio.

Annotated activities:
- pigp acts causally upstream of or within convergent extension involved in axis elongation [mutant phenotype: PMID 19465602]
- pigp acts causally upstream of or within regulation of JNK cascade [direct assay: PMID 19465602]
- pigp acts causally upstream of or within regulation of convergent extension involved in gastrulation [mutant phenotype: PMID 19465602]
- pigp acts causally upstream of or within convergent extension [mutant phenotype: PMID 19465602]